Pathway figure: Four regulatory mechanisms of MM-1 on c-Myc
Paper: The functions and mechanisms of prefoldin complex and prefoldin-subunits. Jiaxin Liang, et al. Cell Biosci. 2020;10:87. PMC7370476, Fig. 6
Candidate Homo sapiens genes, from OCR of the figure and alias matching: PFDN5, EGR1, WNT4, MBL2, MBNL2, MYC

Caption: Four regulatory mechanisms of MM-1 on c-Myc. a Rabring7 degrades c-Myc through complex formation with MM-1. b MM-1 and Egr1 cooperate in the transcriptional repression of Wnt4, which is one of the elements of the Wnt-b-catenin pathway that positively controls the c-Myc gene. c MM-1 binds the N-terminal region of c-Myc, and represses its transcriptional activity by recruiting the TIF1β co-repressor and the histone deacetylase HDAC1–mSin3 complex. d Inhibition of c-Myc activity by MM-1 can be lost due to the missense mutation of amino acid 157 from alanine to arginine (A157R)
